MNXR106266: Mitochondrial Carrier (MC)

Reaction: PMF (MNXM01) [side 1] + succinate (MNXM25) [side 2] + isocitrate(3-) (MNXM89661) [side 1] = PMF (MNXM01) [side 2] + succinate (MNXM25) [side 1] + isocitrate(3-) (MNXM89661) [side 2]
Mass and charge balanced. Transport between compartments.
Compounds:
- PMF (MNXM01; mnx:PMF), H, charge 1, SMILES [H+]
- succinate (MNXM25; chebi:30031), C4H4O4, charge -2, SMILES O=C([O-])CCC(=O)[O-]
- isocitrate(3-) (MNXM89661; chebi:16087), C6H5O7, charge -3, SMILES O=C([O-])CC(C(=O)[O-])C(O)C(=O)[O-]
EC numbers: 2.A.29.7.2

The same reaction in each source database:
- BiGG r2386 (Mitochondrial Carrier (MC)): Succinate [cytosol] + H+ [mitochondrion] + Isocitrate [mitochondrion] = H+ [cytosol] + Isocitrate [cytosol] + Succinate [mitochondrion]
- VMH r2386: h [cytosol] + Isocitrate [cytosol] + Succinate [mitochondrion] => h [mitochondrion] + Isocitrate [mitochondrion] + Succinate [cytosol]
